Apoptosis Signaling During Influenza A Virus Infection.IAV infection affects apoptosis in early and late infection
The roles of apoptosis, autophagy and unfolded protein response in arbovirus, influenza virus, and HIV infections. Parvaneh Mehrbod, et al. Virulence. 2019;10(1):376-413. PMC6527025, F5

Apoptosis Signaling During Influenza A Virus Infection.IAV infection affects apoptosis in early and late infection. In early infection, it has anti-apoptotic effects by decreasing Bax and BAK, but in late infection, it is pro-apoptotic by increasing Bax and BAK, cleavage of PARP-I, truncation of the BID, phosphorylation of BAD and decreasing Bcl-2. Cellular factors P53, miR-29C, TRAIL, CLU and PRPc are involved in IAV infection through the apoptosis pathway. IAV proteins PB1-F2, NP, and NS1 are also involved.

Automatic matches of the figure's words to Homo sapiens gene names (unchecked): RNF43, BID, HDAC6, BAD, CLU, BAX, IL1B
